Possible Homo sapiens genes, matched automatically to the figure's text: CRP, GC, NLRP3

Caption: Synthesis of stress acute and chronic response on the inflammatory pathway. (1-2) Stressors trigger a primary neuroendocrine response from the hypothalamic-pituitary-adrenal (HPA) axis. Hypothalamic Parvocellular neurons from the paraventricular nucleus secrete a corticotrophin-releasing hormone (CRH) and vasopressin. CRC induces, subsequently, the anterior hypophysis to release the adrenocorticotropic hormone, leading to a glucocorticoid secretion (cortisol in humans and corticosterone in rodents) by the adrenal cortex; (3) Acute physiological alterations prepare the human to fight or flight from stressors. These are evolutionary adaptive behaviors related to surveillance. Therefore, stress induces transient activation of HPA- axis activity paralleled by temporary increases in CRH transcription. Sympathetic-Adreno-Medullar axis is also activated in the stress response causing several physiological systemic changes. Acute stress also leads to an immunosuppressive state; (4) On the contrary, the exposure to chronic stress leads to excessive sustained elevated levels of stress hormones, including CRH and corticosterone, can be harmful and predispose to risk of several chronic non-transmissible diseases, including psychiatric disturbs; (5) And mechanisms involving an increase in neural apoptosis an in the levels of some molecules associated to stress response, especially catecholamines. These processes induce the production of immunogenic Damage-associated molecular patterns (DAMPs) molecules. (6) DAMPs can activate at least three inflammatory pathways that contribute to the increase of brain-blood barrier permeability, promoting ingress of some systemic peripheral inflammatory cells into the brain contributing to the neuroinflammatory states cause dysfunction and increase the risk of depression. HPA: Hypothalamic-pituitary-adrenal; PVN: Paraventricular nucleus; CRH: Corticotrophin-releasing hormone; VP: Vasopressin; ACTH: Adrenocorticotropic hormone; GC: Glucocorticoid; SAM: Sympathetic-Adreno-Medullar; DAMPs: Damage-associated molecular patterns; BBB: Brain-blood barrier.
Paper: Is there a place for cellular therapy in depression?. Pedro Antônio Schmidt do Prado-Lima, et al. World J Psychiatry. 2021 Sep 19;11(9):553-567. PMC8474995, F1
Pathway figure: Is there a place for cellular therapy in depression?
